neprilysin (EC 3.4.24.11): catalytic mechanism

Neutral endopeptidase, or neprelysin, is a Zinc protease located in the membrane of mammalian tissue and responsible for the hydrolysis of peptides such as Insulin at the cell surface. As a result it plays a key role in many of the processes involved in cell signalling. Although it displays little sequence or structural homology to other known Zinc dependent proteases such as the bacterial protein thermolysin, it's active site can be successfully aligned to the active site of thermolysin, thus convergent evolution is believed to account for the similarity in mechanism between the two that is observed.
Reference protein: Neprilysin, MME (P08473) of Homo sapiens (Human)
Reaction: water (CHEBI:15377) + dipeptide zwitterion (CHEBI:90799) => 2 L-alpha-amino acid zwitterion (CHEBI:59869)

Mechanism proposal 1 (rating 3 of 3): The Zinc ion and the catalytic residue Glu 584 act together to activate a water molecule for nucleophilic attack on the peptide substrate. This forms an oxyanion intermediate, stabilised by His 711 in a hydrogen bond network involving Asp 650 and Arg 717. Subsequent collapse of the intermediate results in cleavage of the peptide bond and release of the products.
Step 1. 
References: Expression of neutral endopeptidase (enkephalinase) in heterologous COS-1 cells. Characterization of the recombinant enzyme and evidence for a glutamic acid residue at the active site. (PMID:2894375); Asp650 is crucial for catalytic activity of neutral endopeptidase 24-11 (PMID:8168535); Kinetic evidence that His-711 of neutral endopeptidase 24.11 is involved in stabilization of the transition state (PMID:8440386); Evidence by Site-Directed Mutagenesis That Arginine 203 of Thermolysin and Arginine 717 of Neprilysin (Neutral Endopeptidase) Play Equivalent Critical Roles in Substrate Hydrolysis and Inhibitor Binding (PMID:9374873); Exploration of the catalytic site of endopeptidase 24.11 by site-directed mutagenesis Histidine residues 583 and 587 are essential for catalysis (PMID:3162886); Structure of human neutral endopeptidase (Neprilysin) complexed with phosphoramidon. (PMID:10669592)

Catalytic residues:
- His588 (His587 in PDB 1r1j chain A, CATH 3.40.390.10): metal ligand
- Glu647 (Glu646 in PDB 1r1j chain A, CATH 3.40.390.10): metal ligand
- Glu585 (Glu584 in PDB 1r1j chain A, CATH 3.40.390.10): proton shuttle (general acid/base)
- His584 (His583 in PDB 1r1j chain A, CATH 3.40.390.10): metal ligand
- Asp651 (Asp650 in PDB 1r1j chain A, CATH 3.40.390.10): electrostatic stabiliser
- His712 (His711 in PDB 1r1j chain A, CATH 3.40.390.10): electrostatic stabiliser
- Arg718 (Arg717 in PDB 1r1j chain A, CATH 3.40.390.10): electrostatic stabiliser
